a holo-[L-seryl-carrier protein ClbE] (cpd48664) in ModelSEED biochemistry

formula C14H26N3O8PR2S, charge 0; SMILES *[NH2+][C@@H](COP(=O)([O-])OCC(C)(C)[C@@H](O)C(=O)NCCC(=O)NCCS)C(*)=O

MetaCyc ClbE

Formed in:
- apo-ACP + aminomalonyl-[L-seryl-carrier protein ClbE] <=> [ClbG aminomalonyltransferase]-aminomalonyl-L-serine + a holo-[L-seryl-carrier protein ClbE] (rxn57473)
- (3S,4S)-4-amino-3-hydroxydodecanoyl-[L-seryl-carrier protein ClbE] <=> H+ + (4S,5S)-4-hydroxy-5-octylpyrrolidin-2-one + a holo-[L-seryl-carrier protein ClbE] (rxn57904)
Consumed in:
- (L-Seryl)adenylate + a holo-[L-seryl-carrier protein ClbE] <=> AMP + H+ (rxn57677)
- ATP + L-Serine + a holo-[L-seryl-carrier protein ClbE] <=> PPi + AMP (rxn58331)